TSSK5P (Homo sapiens): relations recorded in Comparative Toxicogenomics Database

TSSK5P is affected by aristolochic acid A [PMID 33212167]; bisphenol A [PMID 33670352].